Pathway figure: ROS generation and its effect on angiogenesis
Paper: Oxidative stress in angiogenesis and vascular disease. Young-Woong Kim, et al. Blood. 2014 Jan 30;123(5):625-631. PMC3907751, F1
Possible Homo sapiens genes, matched automatically to the figure's text: RAC1, MPO, TLR2

Caption: Schematic representation of ROS generation and its effect on angiogenesis. Two main mechanisms are shown: ROS effect on known components of HIF-VEGF/VEGFR2 signaling pathway and VEGF-independent mechanism involving generation of lipid oxidation products. MPO, myeloperoxidase.
